Pseudomonas aeruginosa UCBPP-PA14 (BioModels MODEL2106110001): Glycerolipid synthesis
Organism: Pseudomonas aeruginosa UCBPP-PA14
10 reactions and 2 genes.

1. Phosphatidylglycerol synthase (n-C16:0 16:1) (rPY00172), EC 2.7.8.5
   CDP-pa160161 + Glycerol-3-phosphate => pgp160161 + CMP + H+  (cytosol)
   Genes: pgsA or pgsA
   Note: *PY 04/15/14 Added for the biomass production of clpn170cyc. Taken from Burk. Genes are orthologs from Burk.

2. phosphatidylglycerol phosphate phosphatase (n-C16:0 16:1) (rPY00173), EC 3.1.3.27
   pgp160161 + H2O => pg160161 + Phosphate  (cytosol)
   Genes: pgpA
   Note: *PY 04/15/14 Added for the biomass production of clpn170cyc. Taken from Burk. Gene is ortholog from Burk.

3. S-Adenosylmethionine decarboxylase proenzyme (PG170cyc) (rPY00174), EC 4.1.1.50
   pg160161 + S-Adenosyl-L-methionine => pg170cyc + H+  (cytosol)
   Note: *PY 04/15/14 Added for the biomass production of PG170cyc. Taken from Burk. The following is the comment from Burk: IR10558 in iKF used BCAM2082 but assignment is dubious so kept unassigned here

4. Phosphatidylglycerol synthase (n-C18:0 18:1) (rPY00175), EC 2.7.8.5
   CDP-pa180181 + Glycerol-3-phosphate => pgp180181 + CMP + H+  (cytosol)
   Genes: pgsA or pgsA
   Note: *PY 04/15/14 Added for the biomass production of clpn190cyc. Taken from Burk. Genes are orthologs from Burk.

5. phosphatidylglycerol phosphate phosphatase (n-C18:0 18:1) (rPY00176), EC 3.1.3.27
   pgp180181 + H2O => pg180181 + Phosphate  (cytosol)
   Genes: pgpA
   Note: *PY 04/15/14 Added for the biomass production of clpn190cyc. Taken from Burk. Gene is ortholog from Burk.

6. S-Adenosylmethionine decarboxylase proenzyme (PG190cyc) (rPY00177), EC 4.1.1.50
   pg180181 + S-Adenosyl-L-methionine => pg190cyc + H+  (cytosol)
   Note: *PY 04/15/14 Added for the biomass production of PG190cyc. Taken from Burk. The following is the comment from Burk: IR10569 in iKF used BCAM2082 but assignment is dubious so kept unassigned here

7. Cyclopropanation Cardiolipin(n-C19:0cyc) (rPY00182), EC 4.1.1.50
   2 clpn180181 + S-Adenosyl-L-methionine => clpn190cyc + 2 H+  (cytosol)
   Note: *PY 04/15/14 Added for the biomass production of clpn190cyc. Taken from Burk. The following is the comment from Burk: IR10573 in iKF used BCAM2082 but assignment is dubious so kept unassigned here.

8. S-adenosylmethionine decarboxylase proenzyme (rPY00180), EC 4.1.1.50
   2 clpn160161 + S-Adenosyl-L-methionine => clpn170cyc + 2 H+  (cytosol)
   Note: *PY 04/15/14 Added for the biomass production of clpn170cyc. Taken from Burk. The following is the comment from Burk: IR10563 in iKF used BCAM2082 but assignment is dubious so kept unassigned here.

9. S-Adenosylmethionine decarboxylase proenzyme (PE170cyc) (rPY00166), EC 4.1.1.50
   pe160161 + S-Adenosyl-L-methionine => pe170cyc + H+  (cytosol)
   Note: *PY 04/15/14 Added for the biomass production of PE170cyc. Taken from Burk. The following is the comment from Burk: IR10561 in iKF used BCAM2082 but assignment is dubious so kept unassigned here

10. S-Adenosylmethionine decarboxylase proenzyme (PE190cyc) (rPY00171), EC 4.1.1.50
   pe180181 + S-Adenosyl-L-methionine => pe190cyc + H+  (cytosol)
   Note: *PY 04/15/14 Added for the biomass production of PE190cyc. Taken from Burk. The following is the comment from Burk: IR10572 in iKF used BCAM2082 but assignment is dubious so kept unassigned here

Genes: pgsA, pgpA